GDP-6-deoxy-D-manno-heptose (cpd31858) in ModelSEED biochemistry

formula C17H25N5O16P2, charge -2, mass 617.356; SMILES Nc1nc2c(ncn2[C@@H]2O[C@H](COP(=O)([O-])OP(=O)([O-])O[C@H]3O[C@H](CCO)[C@@H](O)[C@H](O)[C@@H]3O)[C@@H](O)[C@H]2O)c(=O)[nH]1; InChIKey VDPAWTVPGFAPPP-RYRBFGMPSA-L

Synonyms: GDP-6-deoxy-alpha-D-manno-heptose; GDPD-6dmanHep

MetaCyc CPD-17411

Formed in:
- H+ + NADH-P-OR-NOP + GDP-4-oxo,6-deoxy-D-lyxo-heptose <=> NAD-P-OR-NOP + GDP-6-deoxy-D-manno-heptose (rxn44380)
Consumed in:
- Undecaprenyl diphospho N-acetyl-glucosamine + GDP-6-deoxy-D-manno-heptose <=> GDP + H+ + beta-6DManHep-(1->3)-alpha-D-GlcNAc-PP-undecaprenol (rxn57150)
- GDP-6-deoxy-D-manno-heptose + beta-D-Fucf-(1->3)-beta-6DManHep-(1->3)-alpha-D-GlcNAc-PP-undecaprenol <=> GDP + H+ + beta-6DManHep-(1->3)-beta-D-Fucf-(1->3)-beta-6DManHep-(1->3)-alpha-D-GlcNAc-PP-undecaprenol (rxn59947)